RALGAPA1 (Ral GTPase activating protein, alpha subunit 1 (catalytic))
Signalling relations curated in SPIKE. Organism: Homo sapiens.

- Upstream: ATM regulates (effect not stated) RALGAPA1 by phosphorylation [Matsuoka 2007, PMID 17525332]